Viridiplantae: enzymatic reactions outside pathways, EC 2.1

Source: PlantCyc

Reactions:
- S-adenosyl-L-methionine + (-)-catechin => S-adenosyl-L-homocysteine + (-)-3'-methylcatechin + H+ (EC 2.1.1.42; RXN-19656)
   enzyme: catechin 3'-O-methyltransferase [Oryza sativa], encoded by ROMT-9 (Os08g0157500); evidence: PMID 8651913, 16412485, 26082402, 17943312. Note: The ROMT-9 gene of rice was the second rice O-methyltransferase (OMT)-encoding gene to be characterized, after the NOMT gene, which encodes EC 2.1.1.232, naringenin 7-O-methyltransferase and participates in sakuranetin biosynthesis. The ROMT-9 gene was one of 19 genes containing a class 2 OMT domain found in the rice genome. It has the same binding site as EC 2.1.1.68, caffeate O-methyltransferase from Medicago sativa except for one amino-acid difference, an L-valine instead of an L-isoleucine. The gene was expressed in root, stem and leaf tissue. The gene was amplified from cDNA with a His6 tag and expressed in Escherichia coli, and the recombinant protein was purified to near homogeneity. Incubation of the purified protein with several substrates showed that it methylated 3'-hydroxylated flavonoids, including the flavanols (-)-catechin, myricetin and (+)-taxifolin, the flavanone (2S)-eriodictyol, and the flavones quercetin and luteolin, but not on flavonoids that lacked a 3'-OH group. Analysis of the products confirmed that they were methylated on the 3'-OH group. Kinetic analysis determined that the enzyme prefers flavonol or flavone to flavanone substrates. The enzyme was also unable to act on tamarixetin, (a quercetin derivative with a 4' methoxy group), but could act on rhamnetin (a quercetin derivative with a 7-methoxy group). In that study it was reported that the enzyme could transfer only one methyl group to myricetin (which also contains a 5'-OH group) and could not produce further methylation in other positions ad thus the enzyme was defined as a flavonoid 3'-O-methyltransferase. A subsequent study determined that ROMT-9 participates in tricin biosynthesis in rice. A rice T-DNA insertion mutant for ROMT-9 showed 46% reduction in tricin accumulation compared with the wild-type, while luteolin and selgin were increased by 6 and 9.5 times, respectively. Interestingly, incubation of the purified methyltransferase with selgin resulted in its conversion to tricin, suggesting that ROMT-9 also has 5'-hydroxylase activity, contradictory to the previous report. However, it is possible that other methyltransferases are responsible for the 5'-hydroxylation reaction, as both ROMT-15 and -ROMT-17were reported to hydroxylate myricetin and tricetin on both the 3' and the 5' hydroxyl groups. EC 2.1.1.267, flavonoid 3′,5′-methyltransferase
- S-adenosyl-L-methionine + (2S)-eriodictyol => H+ + homoeriodictyol + S-adenosyl-L-homocysteine (EC 2.1.1; RXN-7753)
   enzyme: eriodictyol 3'-O-methyltransferase [Oryza sativa], encoded by ROMT-9 (Os08g0157500); evidence: PMID 8651913, 16412485, 26082402, 17943312. Note: The ROMT-9 gene of rice was the second rice O-methyltransferase (OMT)-encoding gene to be characterized, after the NOMT gene, which encodes EC 2.1.1.232, naringenin 7-O-methyltransferase and participates in sakuranetin biosynthesis. The ROMT-9 gene was one of 19 genes containing a class 2 OMT domain found in the rice genome. It has the same binding site as EC 2.1.1.68, caffeate O-methyltransferase from Medicago sativa except for one amino-acid difference, an L-valine instead of an L-isoleucine. The gene was expressed in root, stem and leaf tissue. The gene was amplified from cDNA with a His6 tag and expressed in Escherichia coli, and the recombinant protein was purified to near homogeneity. Incubation of the purified protein with several substrates showed that it methylated 3'-hydroxylated flavonoids, including the flavanols (-)-catechin, myricetin and (+)-taxifolin, the flavanone (2S)-eriodictyol, and the flavones quercetin and luteolin, but not on flavonoids that lacked a 3'-OH group. Analysis of the products confirmed that they were methylated on the 3'-OH group. Kinetic analysis determined that the enzyme prefers flavonol or flavone to flavanone substrates. The enzyme was also unable to act on tamarixetin, (a quercetin derivative with a 4' methoxy group), but could act on rhamnetin (a quercetin derivative with a 7-methoxy group). In that study it was reported that the enzyme could transfer only one methyl group to myricetin (which also contains a 5'-OH group) and could not produce further methylation in other positions ad thus the enzyme was defined as a flavonoid 3'-O-methyltransferase. A subsequent study determined that ROMT-9 participates in tricin biosynthesis in rice. A rice T-DNA insertion mutant for ROMT-9 showed 46% reduction in tricin accumulation compared with the wild-type, while luteolin and selgin were increased by 6 and 9.5 times, respectively. Interestingly, incubation of the purified methyltransferase with selgin resulted in its conversion to tricin, suggesting that ROMT-9 also has 5'-hydroxylase activity, contradictory to the previous report. However, it is possible that other methyltransferases are responsible for the 5'-hydroxylation reaction, as both ROMT-15 and -ROMT-17were reported to hydroxylate myricetin and tricetin on both the 3' and the 5' hydroxyl groups. EC 2.1.1.267, flavonoid 3′,5′-methyltransferase
   enzyme: eriodictyol 3'-O-methyltransferase [Arabidopsis thaliana], encoded by AT4G26220; evidence: PMID 23416302, 23644174. Note: The CCoAOMT7 (AT4G26220) gene of Arabidopsis thaliana col belongs to a group of Mg2+-dependent low molecular weight (23–27 kDa) methyltransferases with a preference for caffeoyl coenzyme A esters known as CCoAOMTs. The gene was cloned and functionally expressed in Escherichia coli, and the recombinant protein was purified to homogeneity. The purified protein was able to methylate trans-caffeoyl-CoA as expected, but was much more active with luteolin (3-fold) and quercetin (2-fold). The enzyme was also active with the flavanone (2S)-eriodictyol (at half the activity with trans-caffeoyl-CoA). Rather unusally, the enzyme could methylate this substrate at either the 3' or 4' positions,forming homoeriodictyol and (2S)-hesperetin, respectively. The was used as part of an engineered pathway for the production of scopoletin. The recombinant E. coli strain was able to produce 6.6 mg/L scopoletin in 60 h when 1 mM trans-caffeate was fed, indicating that the enzyme is functional in vivo and can utilize the Escherichia coli endogenous S-adenosyl-L-methionine as the methyl donor.
- S-adenosyl-L-methionine + a 5'-hydroxy-3'-methoxyflavonoid => S-adenosyl-L-homocysteine + a 3',5'-dimethoxyflavonoid (EC 2.1.1.267; RXN-13956)
   enzyme: 5'-hydroxy-3'-methoxyflavonoid O-methyltransferase [Catharanthus roseus], encoded by CrOMT2; evidence: PMID 12482447. Note: The enzyme catalyzing the 3'- and 5'-methylation of the B-ring in myricetin to form syringetin via laricitrin has been isolated from cell suspension cultures of Catharanthus roseus. The molecular function was confirmed through recombinant expression of the enzyme in E. coli. The enzyme, i.e. myricetin O-methyltransferase catalyzed two successive O-methylations of the same substrate, which is not commonly found among methyltransferases. Beside myricetin its dihydro-derivative dihydromyricetin was also accepted as substrate and successively O-methylated at the 3'-and 5'-position.
- S-adenosyl-L-methionine + a 3'-hydroxy-flavonoid => S-adenosyl-L-homocysteine + a 3'-methoxyflavonoid (EC 2.1.1.267; RXN-13955)
   enzyme: flavonoid 3′-O-methyltransferase [Oryza sativa], encoded by ROMT-9 (Os08g0157500); evidence: PMID 8651913, 16412485, 26082402, 17943312. Note: The ROMT-9 gene of rice was the second rice O-methyltransferase (OMT)-encoding gene to be characterized, after the NOMT gene, which encodes EC 2.1.1.232, naringenin 7-O-methyltransferase and participates in sakuranetin biosynthesis. The ROMT-9 gene was one of 19 genes containing a class 2 OMT domain found in the rice genome. It has the same binding site as EC 2.1.1.68, caffeate O-methyltransferase from Medicago sativa except for one amino-acid difference, an L-valine instead of an L-isoleucine. The gene was expressed in root, stem and leaf tissue. The gene was amplified from cDNA with a His6 tag and expressed in Escherichia coli, and the recombinant protein was purified to near homogeneity. Incubation of the purified protein with several substrates showed that it methylated 3'-hydroxylated flavonoids, including the flavanols (-)-catechin, myricetin and (+)-taxifolin, the flavanone (2S)-eriodictyol, and the flavones quercetin and luteolin, but not on flavonoids that lacked a 3'-OH group. Analysis of the products confirmed that they were methylated on the 3'-OH group. Kinetic analysis determined that the enzyme prefers flavonol or flavone to flavanone substrates. The enzyme was also unable to act on tamarixetin, (a quercetin derivative with a 4' methoxy group), but could act on rhamnetin (a quercetin derivative with a 7-methoxy group). In that study it was reported that the enzyme could transfer only one methyl group to myricetin (which also contains a 5'-OH group) and could not produce further methylation in other positions ad thus the enzyme was defined as a flavonoid 3'-O-methyltransferase. A subsequent study determined that ROMT-9 participates in tricin biosynthesis in rice. A rice T-DNA insertion mutant for ROMT-9 showed 46% reduction in tricin accumulation compared with the wild-type, while luteolin and selgin were increased by 6 and 9.5 times, respectively. Interestingly, incubation of the purified methyltransferase with selgin resulted in its conversion to tricin, suggesting that ROMT-9 also has 5'-hydroxylase activity, contradictory to the previous report. However, it is possible that other methyltransferases are responsible for the 5'-hydroxylation reaction, as both ROMT-15 and -ROMT-17were reported to hydroxylate myricetin and tricetin on both the 3' and the 5' hydroxyl groups. EC 2.1.1.267, flavonoid 3′,5′-methyltransferase
   enzyme: 3'-hydroxyflavonoid O-methyltransferase [Catharanthus roseus], encoded by CrOMT2; evidence: PMID 12482447. Note: The enzyme catalyzing the 3'- and 5'-methylation of the B-ring in myricetin to form syringetin via laricitrin has been isolated from cell suspension cultures of Catharanthus roseus. The molecular function was confirmed through recombinant expression of the enzyme in E. coli. The enzyme, i.e. myricetin O-methyltransferase catalyzed two successive O-methylations of the same substrate, which is not commonly found among methyltransferases. Beside myricetin its dihydro-derivative dihydromyricetin was also accepted as substrate and successively O-methylated at the 3'-and 5'-position.
- S-adenosyl-L-methionine + 8-hydroxykaempferol => 8-methoxykaempferol + S-adenosyl-L-homocysteine + H+ (EC 2.1.1.88; RXN-15525)
   enzyme: 8-hydroxykaempferol 8-O-methyltransferase [Lotus corniculatus], gene not recorded (protein 8-hydroxyflavonol 8-O-methyltransferase); activated by Mg2+, magnesium dichloride; inhibited by 8-methoxykaempferol (competitive), EDTA, S-adenosyl-L-homocysteine (noncompetitive); evidence: PMID 4076180. Note: The enzymatic activity of an 8-hydroxyflavonol 8-O-methyltransferase was identified in flower buds of Lotus corniculatus. The best substrate for the enzyme was gossypetin (100%) but 8-hydroxykaempferol (65%) was likewise accepted by the strict position-specific flavonol-O-methyltransferase. The enzyme was purified to homogeneity and characterized in vitro with regard to catalytic properties and conditions. The formed 3,3',4',5,7-pentahydroxy-8-methoxyflavone and 8-methoxykaempferol were also found as natural pigments in the tissues of Lotus. The reaction modus based on product inhibition pattern was determined as steady-state, ordered bi-bi mechanism where gossypetin was bound before S-adenosyl-L-methionine and 3,3',4',5,7-pentahydroxy-8-methoxyflavone released together with S-adenosyl-L-homocysteine.
- S-adenosyl-L-methionine + (-)-jasmonate => S-adenosyl-L-homocysteine + (-)-methyl jasmonate (EC 2.1.1.141; RXN-10768)
   enzyme: methyl (-)-jasmonate methylesterase [Arabidopsis thaliana], encoded by AT1G19640; evidence: PMID 11287667. Note: The subcellular location has been determined by immunolocalization in. The Km for SAM is 6.3 uM and for JA 38.5uM.
   enzyme: methyl jasmonate methylesterase [Arabidopsis thaliana], encoded by AT1G19640; evidence: PMID 11287667. Note: The subcellular location has been determined by immunolocalization in. The Km for SAM is 6.3 uM and for JA 38.5uM.
- S-adenosyl-L-methionine + tricetin => tricin + S-adenosyl-L-homocysteine + H+ (EC 2.1.1.175; RXN-13196)
   enzyme: tricin synthase [Oryza sativa], encoded by ROMT-15; evidence: PMID 16412485, 17943312. Note: The ROMT-15 gene was one of 19 genes an O-methyltransferase (OMT) domain found in the rice genome. It was one of only two class I OMTs, which resemble EC 2.1.1.104, caffeoyl-CoA O-methyltransferase. Real-time PCR showed that the gene was expressed in stem and roots more than in other tissues. The gene was later cloned with as a glutathione S-transferase (GST) tag and expressed in Escherichia coli, and the recombinant protein was purified. Assays with potential substrates showed that the enzyme was active with both trans-caffeoyl-CoA and flavonoids. had the highest activity with 7,8-dihydroxyflavone, followed by myricetin, trans-caffeoyl-CoA, luteolin, tricetin, and 5-hydroxyferulate. The enzyme could not utilize the flavanones (2S)-naringenin, (+)-taxifolin and (2S)-eriodictyol, the flavone apigenin, and the flavonol kaempferol, suggesting that 2,3-double bond and hydroxyl groups at positions 3' and 4' are both required for catalytic activity. When acting on most flavonoids, the enzyme catalyzed a 3'-hydroxylation. However, after acting on tricetin and on myricetin, forming selgin and laricitrin, respectively, the enzyme catalyzed the 5'-hydroxylation of the prduct, forming tricin and syringetin, respectively. This activity is known as EC 2.1.1.175, tricin synthase. Unlike the wheat enzyme EC 2.1.1.169, tricetin 3′,4′,5′-O-trimethyltransferase, the enzyme did not catalyze a third hydroxylation reaction on tricin. The activity of the enzyme is metal-dependent, and Mg2+ is the best cation for catalytic activity, followed by Co2+ and Mn2+.
- S-adenosyl-L-methionine + L-homocysteine => L-methionine + S-adenosyl-L-homocysteine + H+ (EC 2.1.1.10; HOMOCYSTEINE-S-METHYLTRANSFERASE-RXN)
   enzyme: homocysteine S-methyltransferase [Arabidopsis thaliana], encoded by AT3G25900, AT3G63250; evidence: PMID 10747987. Note: There are two homocysteine methyltransferases in Arabidopsis, AtHMT-1 and AtHMT-2. The specific activity of AtHMT-1 is about 10-fold higher than that of AtHMT-2. Both utilize S-methylmethionine and S-adenosylmethionine as methyl donors, and have higher affinities with S-methylmethionine. AtHMT-1 is strongly inhibited by methionine, whereas AtHMT-2 is not.
- 24-methylidenelophenol + a demethylated methyl acceptor <=> episterol + a methylated methyl acceptor (EC 2.1.1; RXN-4181)
   enzyme: C4-demethylase [Arabidopsis thaliana], gene not recorded
- S-adenosyl-L-methionine + 3-all trans-hexaprenyl-4,5-dihydroxybenzoate => H+ + S-adenosyl-L-homocysteine + 3-all trans-hexaprenyl-4-hydroxy-5-methoxybenzoate (EC 2.1.1.114; RXN-20172)
   enzyme: hexaprenyldihydroxybenzoate methyltransferase [Arabidopsis thaliana], encoded by COQ3 (AT2G30920); evidence: PMID 9628017. Note: When expressed in a Saccharomyces cerevisiae strain defective in the hexaprenyldihydroxybenzoate methyltransferase COQ3, the protein encoded by the Arabidopsis thaliana COQ3 gene was shown to complement the mutation. It is likely however that, in Arabidopsis the substrate for this gene be nonaprenyldihydroxybenzoate as it is the prevalent polyisoprenyl. Because yeast COQ3 catalyzes the methylation of both hydroxylated groups, it is likely that the Arabidopsis enzyme is also able to catalyze both reactions.
- (24Z)-24-ethylidenelophenol + a demethylated methyl acceptor <=> avenasterol + a methylated methyl acceptor (EC 2.1.1; RXN-4208)
   enzyme: C4-methyltransferase [Arabidopsis thaliana], gene not recorded
- S-adenosyl-L-methionine + 8-hydroxy-7-methoxy-flavone => H+ + S-adenosyl-L-homocysteine + 7,8-dimethoxy-flavone (EC 2.1.1; RXN-14660)
   enzyme: 8-hydroxy-7-methoxyflavone methyltransferase [Ocimum basilicum], encoded by F8OMT-1; inhibited by gardenin B; evidence: PMID 23747095. Note: F8OMT-1 is a class 1 O-methyltransferase enzyme that can act on several 8-OH flavonoids in vitro, and it shows the highest level of activity against 7,8,4'-trihydroxyflavone. Its transcript accumulates to high levels in trichomes of basil so it may participate in the biosynthesis of hydroxy- and methoxy-flavones, such as nevadensin and gardenin B, found in these specialized cells. However, the activity of F8OMT-1 against pilosin and 8-hydroxy-salvigenin, the putative precursors, cannot be verified experimentally because they are not commercially available. F8OMT-1 activity is inhibited by gardenin B suggesting it might preferentially catalyze the biosynthesis of nevadensin using 8-hydroxy-salvigenin as a substrate.
- S-adenosyl-L-methionine + 7,8,4'-trihydroxyflavone => H+ + S-adenosyl-L-homocysteine + 7,4'-dihydroxy, 8-methoxyflavone (EC 2.1.1; RXN-14658)
   enzyme: 7,8,4'-trihydroxyflavone methyltransferase [Ocimum basilicum], encoded by PFOMT-1; evidence: PMID 23747095. Note: PFOMT-1 is a promiscuous class 2 O-methyltransferase enzyme that can act on numerous flavonoids in vitro. Its transcript accumulates to high levels in trichomes of basil so it may participate in the biosynthesis of hydroxy- and methoxy-flavones, such as nevadensin found in these specialized cells. However, the activity of PFOMT-1 against pilosin, the putative nevadensin precursor cannot be verified experimentally because this compound is not commercially available. PFOMT-1 was originally tested against luteolin (100% activity), a potentially naturally occuring substrate, and it did show 3'-O-methyltransferase activity against this substrate as well as others, including luteolin 7-O-glucoside (57.3% activity), and quercetin (10.1% activity). Subsequent analyses demonstrated that it can also act on a 6-OH group (e.g. scutellarein (65.9% activity)) or a 5-OH group (e.g. ladanein (10.5% activity)). It can also methylate phenylpropanoids, such as caffeate (78.0% activity). But, it showed its highest activity with 7,8,4'-trihydroxyflavone (222.2% activity) and it methylated its 8-OH group. These analyses suggest that pilosin could be a substrate for this enzyme in trichomes where PFOMT-1 could produce nevadensin. Cirsiliol is another potential biologically relevant substrate, however, this seems less likely given the lower activity of PFOMT-1 (64.5% activity) with this compound.
   enzyme: 7,8,4'-trihydroxyflavone methyltransferase [Ocimum basilicum], encoded by F8OMT-1; evidence: PMID 23747095. Note: F8OMT-1 is a class 1 O-methyltransferase enzyme that can act on several 8-OH flavonoids in vitro, and it shows the highest level of activity against 7,8,4'-trihydroxyflavone. Its transcript accumulates to high levels in trichomes of basil so it may participate in the biosynthesis of hydroxy- and methoxy-flavones, such as nevadensin and gardenin B, found in these specialized cells. However, the activity of F8OMT-1 against pilosin and 8-hydroxy-salvigenin, the putative precursors, cannot be verified experimentally because they are not commercially available. F8OMT-1 activity is inhibited by gardenin B suggesting it might preferentially catalyze the biosynthesis of nevadensin using 8-hydroxy-salvigenin as a substrate.
- S-adenosyl-L-methionine + (+)-taxifolin => S-adenosyl-L-homocysteine + (+)-3'-methyltaxifolin + H+ (EC 2.1.1.42; RXN-19657)
   enzyme: taxifolin 3'-O-methyltransferase [Oryza sativa], encoded by ROMT-9 (Os08g0157500); evidence: PMID 8651913, 16412485, 26082402, 17943312. Note: The ROMT-9 gene of rice was the second rice O-methyltransferase (OMT)-encoding gene to be characterized, after the NOMT gene, which encodes EC 2.1.1.232, naringenin 7-O-methyltransferase and participates in sakuranetin biosynthesis. The ROMT-9 gene was one of 19 genes containing a class 2 OMT domain found in the rice genome. It has the same binding site as EC 2.1.1.68, caffeate O-methyltransferase from Medicago sativa except for one amino-acid difference, an L-valine instead of an L-isoleucine. The gene was expressed in root, stem and leaf tissue. The gene was amplified from cDNA with a His6 tag and expressed in Escherichia coli, and the recombinant protein was purified to near homogeneity. Incubation of the purified protein with several substrates showed that it methylated 3'-hydroxylated flavonoids, including the flavanols (-)-catechin, myricetin and (+)-taxifolin, the flavanone (2S)-eriodictyol, and the flavones quercetin and luteolin, but not on flavonoids that lacked a 3'-OH group. Analysis of the products confirmed that they were methylated on the 3'-OH group. Kinetic analysis determined that the enzyme prefers flavonol or flavone to flavanone substrates. The enzyme was also unable to act on tamarixetin, (a quercetin derivative with a 4' methoxy group), but could act on rhamnetin (a quercetin derivative with a 7-methoxy group). In that study it was reported that the enzyme could transfer only one methyl group to myricetin (which also contains a 5'-OH group) and could not produce further methylation in other positions ad thus the enzyme was defined as a flavonoid 3'-O-methyltransferase. A subsequent study determined that ROMT-9 participates in tricin biosynthesis in rice. A rice T-DNA insertion mutant for ROMT-9 showed 46% reduction in tricin accumulation compared with the wild-type, while luteolin and selgin were increased by 6 and 9.5 times, respectively. Interestingly, incubation of the purified methyltransferase with selgin resulted in its conversion to tricin, suggesting that ROMT-9 also has 5'-hydroxylase activity, contradictory to the previous report. However, it is possible that other methyltransferases are responsible for the 5'-hydroxylation reaction, as both ROMT-15 and -ROMT-17were reported to hydroxylate myricetin and tricetin on both the 3' and the 5' hydroxyl groups. EC 2.1.1.267, flavonoid 3′,5′-methyltransferase
